# Cyp2c29, cytochrome P450, family 2, subfamily c, polypeptide 29 (Mus musculus)

Lipid-related gene in the LIPID MAPS Proteome Database (LMP002581). Gene ID 13095. UniProt Q3UEF2.

Synonyms: AHOH; AHOHase; AI159681; AI196010; Ah-2; Ahh-1; Cyp2c; P450-2C
Map Location: 19 D2 19 33.91 cM
Similarity: Belongs to the cytochrome P450 family.
GO function: heme binding (IEA); iron ion binding (IEA); monooxygenase activity (IEA); oxidoreductase activity, acting on paired donors, with incorporation or reduction of molecular oxygen (IEA)
Domains: Cytochrome P450; Cytochrome P450, conserved site; Cytochrome P450, E-class, group I